EC 6.2.1.12: 4-coumarate-CoA ligase (BRENDA) (part 1 of 7)
Reaction: ATP + 4-coumarate + CoA = AMP + diphosphate + 4-coumaroyl-CoA
Class: 4-coumarate-CoA ligase
BRENDA pathways: arachidonate biosynthesis; ceramide biosynthesis; lipid metabolism; octane oxidation; phenylpropanoid biosynthesis; suberin monomers biosynthesis
KEGG pathways: Biosynthesis of secondary metabolites; Fatty acid biosynthesis; Fatty acid degradation; Phenylpropanoid biosynthesis; Ubiquinone and other terpenoid-quinone biosynthesis
MetaCyc pathways: 4-coumarate degradation (aerobic); 4-coumarate degradation (anaerobic); 4-hydroxybenzoate biosynthesis III (plants); 6-gingerol analog biosynthesis (engineered); alkane biosynthesis II; avenanthramide biosynthesis; caffeoylglucarate biosynthesis; cannabinoid biosynthesis; ceramide and sphingolipid recycling and degradation (yeast); cinnamoyl-CoA biosynthesis; coumarins biosynthesis (engineered); curcuminoid biosynthesis; fatty acid salvage; ferulate degradation; flavonoid biosynthesis; flavonoid di-C-glucosylation; linoleate biosynthesis II (animals); long chain fatty acid ester synthesis (engineered); long-chain fatty acid activation; naringenin biosynthesis (engineered); octane oxidation; oleate beta-oxidation; oleate biosynthesis I (plants); palmitate biosynthesis II (type II fatty acid synthase); palmitate biosynthesis III; phaselate biosynthesis; phenylpropanoid biosynthesis; phosphatidylcholine acyl editing; rosmarinic acid biosynthesis I; sphingosine and sphingosine-1-phosphate metabolism; stearate biosynthesis I (animals); stearate biosynthesis II (bacteria and plants); stearate biosynthesis IV; suberin monomers biosynthesis; trans-caffeate degradation (aerobic); umbelliferone biosynthesis; wax esters biosynthesis II; xanthohumol biosynthesis

Protein:
- Centaurium erythraea, Pinus taeda, Nicotiana tabacum, Lithospermum erythrorhizon, Cephalocereus senilis, Arabidopsis thaliana, Glycine max, Forsythia suspensa, Solanum tuberosum, Petroselinum crispum, Avena sativa, Erythrina crista-galli, Metasequoia glyptostroboides, Paulownia tomentosa, Phyllostachys bambusoides, Platycladus orientalis, Populus x canadensis, Robinia pseudoacacia, Prunus avium, Triticum aestivum, Salix babylonica, Forsythia sp., Populus tomentosa, Cocos nucifera, Fragaria x ananassa, Solanum lycopersicum, Populus tremula, Scutellaria baicalensis, Physcomitrium patens, Populus euphratica [Barillas 1997, Zhang 1997, Kajita 1996, Lee 1996, Yazaki 1995, Liu 1995, Lee 1995, Voo 1995, Lindl 1973, Gross 1974, Rohdes 1975, Knobloch 1977, Knogge 1981, Kutsuki 1982, Phan 1983, Maule 1983, Feutry 1984a, Feutry 1984b, Douglas 1987, Gross 1973, Lu 2004, Hamada 2004, Martinez-Cuesta 2005, Chakraborty 2008, Katsuyama 2008]
- further papers [Kang 2009, Cao 2010, Alberstein 2012, Kovalitskaya 2016, Guo 2017, Kim 2014, Mori 2021, Lavhale 2018]
- 2 isoenzymes; Pisum sativum [Wallis 1977]
- 3 isoenzymes; Glycine max [Uhlmann 1993]
- 3 isoenzymes: I, II, III; Populus x canadensis [Grand 1983]
- 4CL is encoded by a family of four genes 4CL1-4CL4; Arabidopsis thaliana [Soltani 2006b]
- aspen; Populus sp. [Meng 1997]
- cv. Cabernet Sauvignon; Vitis vinifera [Chen 2006]
- ecotype Col-0; Arabidopsis thaliana [Kienow 2008]
- ecotype Landsberg erecta, genes 4CL1 and 4CL2; Arabidopsis thaliana [Soltani 2006a]
- gene 4CL; Saccharomyces cerevisiae, Nicotiana tabacum [Chemler 2007, Yun 2006, Yun 2007]
- gene 4CL1; Arabidopsis thaliana [Sanchez 2006]
- hybid poplar, clone H1; Populus trichocarpa x Populus deltoides [Allina 1998]
- isoenzymes not detected; Picea abies [Lhderitz 1982]
- isoform 4CL2; Arabidopsis thaliana [Stuible 2000, Pietrowska-Borek 2003, Schneider 2003]
- isoforms; Solanum tuberosum [Becker-Andre 1991]
- isoforms 4CL1 and 4CL2; Arabidopsis thaliana [Ehlting 2001]
- isoforms 4CL1-4CL3; Glycine max [Lindermayr 2003]
- light-grown cultures yield preparations with an increased activity; Polyporus hispidus, Polyporus hispidus UBC 513 [Vance 1975]
- lines ARK8518 and ARK8518R; Gossypium hirsutum [Zhang 2008]
- no isoforms detected, one protein with broad substrate specificity; Pinus taeda [Harding 2002]
- three isoforms, 4CL2 and 4CL3 belonging to class I and 4CL1 belonging to class II type of 4CL-enzymes; Lolium perenne [Heath 2002]
- two isoforms, 4CL1 and 4CL2; Populus tremuloides [Harding 2002]
- var. Mandarin; 2 isoenzymes; Glycine max [Knobloch 1975]
- 4CL (P41636), 4CL3 (U5MY99) (4CL (P41636): loblolly pine; 4CL3 (U5MY99): loblolly pine); Pinus taeda [Chen 2014]
- 4CL (S4WX39) (isozyme OB4CL_ctg4); Ocimum basilicum, Ocimum basilicum CIM SAUMYA [Rastogi 2013]
- 4CL (T1RK64); Hibiscus cannabinus [Chowdhury 2013]
- 4CL1 (L7Z3F8) (var. chinensis); Lonicera japonica [Yuan 2014]
- 4CL1 (P14912); Petroselinum crispum [Zang 2019]
- 4CL1 (P17814), 4CL2 (Q42982), 4CL4 (Q67W82), 4CL3 (Q6ETN3), 4CL5 (Q6ZAC1) (4CL1 (P17814): Os4Cl1; isozyme Os4Cl1; 4CL2 (Q42982): Os4Cl2; isozyme Os4Cl2; 4CL4 (Q67W82): Os4Cl4; isozyme Os4Cl4; 4CL3 (Q6ETN3): Os4Cl3; isozyme Os4Cl3; 4CL5 (Q6ZAC1): Os4Cl5; isozyme Os4Cl5); Oryza sativa [Gui 2011]
- 4CL1 (P17814), 4CL2 (Q42982), 4CL4 (Q67W82), 4CL3 (Q6ETN3), 4CL5 (Q6ZAC1) (4CL1 (P17814): Os4Cl1; ssp. japonica, isozyme Os4Cl1; 4CL2 (Q42982): Os4Cl2; ssp. japonica, isozyme Os4Cl2; 4CL4 (Q67W82): Os4Cl4; ssp. japonica, isozyme Os4Cl4; 4CL3 (Q6ETN3): Os4Cl3; ssp. japonica, isozyme Os4Cl3; 4CL5 (Q6ZAC1): Os4Cl5; ssp. japonica, isozyme Os4Cl5); Oryza sativa [Sun 2013]
- 4CL1 (Q42524); Arabidopsis thaliana [Jiang 2005, Wang 2019]
- 4CL1 (Q42524), 4CL2 (Q9S725) (4CL1 (Q42524): isoform Cl1, genomic DNA; three isoforms with different substrate specificity and preference, isoforms clustered in class I and II with 4Cl1 and 4Cl2 belonging to class I and 4Cl3 belonging to class II; 4CL2 (Q9S725): isoform 4Cl2, genomic DNA; three isoforms with different substrate specificity and preference, isoforms clustered in class I and II with 4Cl1 and 4Cl2 belonging to class I and 4Cl3 belonging to class II; 4CL2 (Q9S725): isoform 4Cl3, genomic DNA; three isoforms with different substrate specificity and preference, isoforms clustered in class I and II with 4Cl1 and 4Cl2 belonging to class I and 4Cl3 belonging to class II); Arabidopsis thaliana [Ehlting 1999]
- 4CL1 (Q42524), 4CL2 (Q9S725), 4CL3 (Q9S777), 4CLL8 (Q84P26) (4CL1 (Q42524): isoform 4CL1; 4CL2 (Q9S725): isoform 4CL2; 4CL3 (Q9S777): isoform 4CL3; 4CLL8 (Q84P26): isoform AMPd4CLlp); Arabidopsis thaliana [Lavhale 2018]
- 4CL1 (Q42524), 4CL4 (Q9LU36), 4CL2 (Q9S725), 4CL3 (Q9S777); Arabidopsis thaliana [Li 2015a]
- 4CL2 (H9AZ21), 4CL3 (H9AZ22), 4CL4 (H9AZ23), 4CL5 (H9AZ24), Q941M3; Populus tomentosa [Rao 2015]
- 4CL2 (O24146); Nicotiana tabacum [Li 2015b]
- 4CL2 (O24146) (gene 4CL2; cv. Samsun, gene 4CL2); Nicotiana tabacum [Beekwilder 2006]
- 4CL2 (P14913); Petroselinum crispum [Lee 2016]
- 4CL2 (Q9S725) (isoform 4CL2; isoforms 4CL1, 4CL2 and 4CL3, described experiments performed with isoform 4CL2); Arabidopsis thaliana [Stuible 2001]
- 4CL3 (Q6ETN3); Oryza sativa Japonica Group [Zang 2019]
- 4CL3 (Q6ETN3) (gene R4CL, putative 4-coumarate coenzyme A ligase, i.e. Os02g0177600 protein; gene R4CL); Oryza sativa [Lee 2007]
- 4CL3 (Q6ETN3), 4CL5 (Q6ZAC1), 4CL1 (P17814), 4CL2 (Q42982), 4CL4 (Q67W82) (4CL3 (Q6ETN3): isoform 4CL3; 4CL5 (Q6ZAC1): isoform 4CL5; 4CL1 (P17814): isoform 4CL1; 4CL2 (Q42982): isoform 4CL2; 4CL4 (Q67W82): isoform 4CL4); Oryza sativa Japonica Group [Lavhale 2018]
- A0A0D4C3L0; Plagiochasma appendiculatum [Gao 2015, Zang 2019]
- A0A140IPI1; Angelica sinensis [Wen 2015]
- A0A1L7H9I4, A0A1L7H9K0, A0A1L7H9K1; Peucedanum praeruptorum [Liu 2017]
- B2KY80, B2KY81, B2KY86 (B2KY80: fragment; B2KY81: fragment; B2KY86: fragment); Larix cajanderi [Khatab 2008]
- B2KY87, B2KY89, B2KY91, B2KY96, B2KYA2 (B2KY87: fragment; B2KY89: fragment; variant Larix gmelinii japonica; B2KY91: fragment; variant Larix gmelinii japonica; B2KY96: fragment; variant Larix gmelinii olgensis; B2KYA2: fragment; variant Larix gmelinii olgensis); Larix gmelinii [Khatab 2008]
- B2KY93, B2KY95 (B2KY93: fragment; B2KY95: fragment); Larix kamtschatica [Khatab 2008]
- B2KYA4 (fragment); Larix kaempferi [Khatab 2008]
- B2KYA6 (fragment); Larix sibirica [Khatab 2008]
- B2KYB3, B2KYB6 (B2KYB3: fragment; B2KYB6: fragment); Larix sukaczewii [Khatab 2008]
- B3FES3 (fragment; loquat, cultivars LYQ and BS); Rhaphiolepis bibas [Shan 2008]
- B3TJI4, B3TJI5 (B3TJI4: isozyme 4CL1; B3TJI5: isozyme 4CL2); Ruta graveolens, Ruta graveolens R-20 [Endler 2008]
- B8QN50; Pinus radiata [Wagner 2009]
- carB (F1CYZ6); Acetobacterium woodii [Hess 2011]
- D5LLN7, D5LNB5, D5LNB6 (D5LLN7: isozyme Sa4CL1; isozyme Sa4CL1; D5LNB5: isozyme Sa4CL2; isozyme Sa4CL2; D5LNB6: isozyme Sa4CL3; isozyme Sa4CL3); Sorbus aucuparia [Gaid 2011]
- LOC112295246 (B7SB99), LOC112272825 (B7SBA0), LOC112274681 (B7SBA1), LOC112273830 (B7SBA2) (LOC112295246 (B7SB99): isozyme 4CL1; subspecies Physcomitrella patens patens; LOC112272825 (B7SBA0): isozyme 4CL2; subspecies Physcomitrella patens patens; LOC112274681 (B7SBA1): isozyme 4CL3; subspecies Physcomitrella patens patens; LOC112273830 (B7SBA2): isozyme 4CL4; subspecies Physcomitrella patens patens); Physcomitrium patens [Silber 2008]
- O81140, O81139 (O81140: isoform 4CL2; O81139: isoform 4CL1); Populus tremuloides [Lavhale 2018]
- P31687, 4CL1 (Q8S564), Q8S5C1, Q8S5C2 (P31687: 4CL4, cDNA; four isoforms 4CL1-4; 4CL1 (Q8S564): 4CL1, cDNA; four isoforms 4CL1-4; Q8S5C1: 4CL2, cDNA; four isoforms 4CL1-4; Q8S5C2: 4CL3, genomic DNA; four isoforms 4CL1-4); Glycine max [Lindermayr 2002]
- Q3HUN0; Camellia sinensis [Rani 2009]
- Q6PQ01; Agastache rugosa [Rastogi 2013]
- T1NXG6 (i.e. Ocimum tenuiflorum, isozyme OS4CL); Ocimum tenuiflorum, Ocimum tenuiflorum CIM AYU [Rastogi 2013]
- U3MJP5, U3MNX0 (U3MJP5: isozyme Pl4CL2; U3MNX0: isozyme Pl4CL1); Pueraria montana var. lobata [Li 2014]

Reaction and mechanism:
- ATP + 4-coumarate + CoA = AMP + diphosphate + 4-coumaroyl-CoA (bi uni uni bi ping pong mechanism, catalytic reaction scheme and kinetics, overview); Solanum lycopersicum [Alberstein 2012]

Natural substrates and products:
- 4CL has a key role in the biosynthesis of monolignols in softwood species; Pinus radiata [Wagner 2009]
- a 7fold increase in 4CL activity is observed in elicited cultures after 24 h of chitosan treatment (200 mg/l) as compared to control; Cocos nucifera [Chakraborty 2008]
- biosynthesis of lignin monomers occurs via the phenylpropanoid pathway, in which the enzyme 4-coumarate-CoA ligase plays a key role by catalyzing the formation of hydroxycinnamoyl-CoA esters, subsequently reduced to the corresponding monolignols hydroxycinnamoyl alcohols, overview, cis-regulatory elements involved in the developmental and wound-induced regulation of the 4CL gene family members, stress-regulated expression, overview; Arabidopsis thaliana [Soltani 2006b]
- isozyme Pl4CL2 has a broader substrate specificity than Pl4CL1; Pueraria montana var. lobata [Li 2014]
- the 4-coumarate-CoA ligase, 4CL, gene family members are involved in channeling carbon flow into branch pathways of phenylpropanoid metabolism, identification of regulatory genes, overview; Arabidopsis thaliana [Soltani 2006a]
- the enzyme catalyzes the conversion of 4-coumaric acid into coumaroyl-CoA and a few related substrates into their corresponding products such as cinnamoyl-CoA, caffeoyl-CoA, and feruloyl-CoA in a process utilizing ATP, and thus channels the common, phenylalanine-derived building block into the widely distinct branches of general phenylpropanoid metabolism; Oryza sativa [Lee 2007]
- three key enzymes: phenylalanine ammonia-lyase, cinnamate-4-hydroxylase, and 4-coumarate-coenzyme A ligase, catalyzing the biosynthesis of these compounds during berry development, contents of gallic, protocatechuic, gentisic and caffeic acid all change drastically during berry development, while other compounds containing 4-hydroxybenzoic, vanillic, syringic, chlorogenic, 4-coumaric, ferulic and sinapic acid vary only slightly; Vitis vinifera [Chen 2006]
- ATP + 4-coumarate + CoA -> ? (4-coumarate-CoA ligase is the last enzyme of the general phenylpropanoid metabolism, supplying substrates for lignin formation and other individual phenylpropanoid pathways); Centaurium erythraea [Barillas 1997]
- ATP + 4-coumarate + CoA -> ? (enzyme has an important role in the determination of the composition and the amount of lignin in tobacco plants); Nicotiana tabacum [Kajita 1996]
- ATP + 4-coumarate + CoA -> ? (enzyme is involved in the resistance response of soybean against pathogen attack. The different substrate affinities for substituted cinnamic acids and the differential regulation of the 3 isoenzymes, may play a pivotal role in distributing substituted cinnamate intermediates at a branch point of general phenylpropanoid metabolism into subsequent specific pathways); Glycine max [Uhlmann 1993]
- ATP + 4-coumarate + CoA -> ? (enzyme of B-ring-deoxy flavonoid biosymthesis); Cephalocereus senilis [Liu 1995]
- ATP + 4-coumarate + CoA -> ? (key enzyme of general phenylpropanoid metabolism); Petroselinum crispum [Douglas 1987]
- ATP + 4-coumarate + CoA -> ? (key enzyme of phenylpropanoid metabolism); Solanum tuberosum [Becker-Andre 1991]
- ATP + 4-coumarate + CoA -> ? (physiological role in lignin biosynthesis); Salix babylonica [Feutry 1984b]
- ATP + 4-coumarate + CoA -> ? (the isoenzymes can play an important role in the control of the monomeric composition of lignins); Populus x canadensis [Grand 1983]
- ATP + 4-coumarate + CoA -> AMP + diphosphate + 4-coumaroyl-CoA; Oryza sativa, Vitis vinifera, Pueraria montana var. lobata, Lonicera japonica, Sorbus aucuparia, Ocimum tenuiflorum, Ocimum basilicum, Ocimum basilicum CIM SAUMYA, Ocimum tenuiflorum CIM AYU, Solanum lycopersicum, Angelica sinensis, Peucedanum praeruptorum, Populus tremula, Arabidopsis thaliana, Scutellaria baicalensis, Populus tomentosa, Nicotiana tabacum, Petroselinum crispum, Oryza sativa Japonica Group, Plagiochasma appendiculatum, Robinia pseudoacacia, Populus euphratica, Physcomitrium patens [Lee 2007, Chen 2006, Sun 2013, Li 2014, Yuan 2014, Gaid 2011, Rastogi 2013, Alberstein 2012, Gui 2011, Wen 2015, Liu 2017, Kovalitskaya 2016, Guo 2017, Kim 2014, Rao 2015, Li 2015a, Li 2015b, Mori 2021, Zang 2019, Lavhale 2018]
- ATP + 4-coumarate + CoA -> AMP + diphosphate + 4-coumaroyl-CoA (4-coumarate is the most favorable substrate); Plagiochasma appendiculatum [Gao 2015]
- ATP + 4-coumarate + CoA -> AMP + diphosphate + 4-coumaroyl-CoA (plant phenylpropanoid metabolism); Glycine max, Arabidopsis thaliana, Lolium perenne, Populus trichocarpa x Populus deltoides, Pinus taeda, Populus tremuloides [Lindermayr 2002, Stuible 2000, Stuible 2001, Lindermayr 2003, Heath 2002, Ehlting 2001, Allina 1998, Harding 2002, Schneider 2003]
- ATP + 4-coumarate + CoA -> AMP + diphosphate + 4-coumaroyl-CoA (plant phenylpropanoid metabolism, 4CL2 involved in coenzyme A ester formation and cocatalytic AMP-donor in (di)adenosine polyphosphate synthesis); Arabidopsis thaliana [Pietrowska-Borek 2003]
- ATP + 4-coumarate + CoA -> AMP + diphosphate + 4-coumaroyl-CoA (plant phenylpropanoid metabolism, class II enzymes part of flavonoid pathway, class I enzymes probably involved in lignin formation and phenolic compound other than flavonoids); Arabidopsis thaliana [Ehlting 1999]
- ATP + 4-coumarate + CoA -> AMP + diphosphate + 4-coumaroyl-CoA (preferred substrate); Pinus taeda [Chen 2014]
- ATP + 4-coumarate + CoA -> AMP + diphosphate + 4-coumaroyl-CoA (the enzyme is involved in the phenylpropanoid pathway); Saccharomyces cerevisiae, Nicotiana tabacum [Chemler 2007, Yun 2006, Yun 2007]
- ATP + caffeate + CoA -> AMP + diphosphate + caffeoyl-CoA; Pueraria montana var. lobata, Ocimum tenuiflorum, Ocimum tenuiflorum CIM AYU [Li 2014, Rastogi 2013]
- ATP + caffeate + CoA -> AMP + diphosphate + caffeoyl-CoA (the enzyme is involved in the reduction of the carbon-carbon double bond of phenylacrylates such as caffeate. The overall reaction is coupled to ATP synthesis by a chemiosmotic mechanism with Na+ as the coupling ion); Acetobacterium woodii [Hess 2011]
- ATP + cinnamate + CoA -> AMP + diphosphate + cinnamoyl-CoA; Sorbus aucuparia [Gaid 2011]
- ATP + ferulate + CoA -> AMP + diphosphate + feruloyl-CoA; Oryza sativa, Pueraria montana var. lobata, Lonicera japonica, Ocimum tenuiflorum, Ocimum tenuiflorum CIM AYU [Sun 2013, Li 2014, Yuan 2014, Rastogi 2013]
- ATP + ferulate + CoA -> AMP + diphosphate + ferulyl-CoA; Solanum lycopersicum [Alberstein 2012]
- ATP + trans-cinnamate + CoA -> AMP + diphosphate + trans-cinnamoyl-CoA; Pueraria montana var. lobata, Ocimum tenuiflorum [Li 2014, Rastogi 2013]

References:
[Barillas 1997] Barillas, W.; Beerhues, L. 3-Hydroxybenzoate:coenzyme A ligase and 4-coumarate:coenzyme A ligase from cultured cells of Centaurium erythraea (1997), Planta, 202, 112-116.
[Meng 1997] Meng, H.; Campbell, W.H. Facile enzymic synthesis of caffeoyl CoA (1997), Phytochemistry, 44, 605-608.
[Becker-Andre 1991] Becker-Andre, M.; Schulze-Lefert, P.; Hahlbrock, K. Structural comparison, modes of expression, and putative cis-acting elements of the two 4-coumarate:CoA ligase genes in potato (1991), J. Biol. Chem., 266, 8551-8559.
[Zhang 1997] Zhang, X.H.; Chiang, V.L. Molecular cloning of 4-coumarate:coenzyme A ligase in loblolly pine and the roles of this enzyme in the biosynthesis of lignin in compression wood (1997), Plant Physiol., 113, 65-74.
[Kajita 1996] Kajita, S.; Katayama, Y.; Omori, S. Alterations in the biosynthesis of lignin in transgenic plants with chimeric genes for 4-coumarate:coenzyme A ligase (1996), Plant Cell Physiol., 37, 957-965.
[Uhlmann 1993] Uhlmann, A.; Ebel, J. Molecular cloning and expression of 4-coumarate:coenzyme A ligase, an enzyme involved in the resistance response of soybean (Glycine max L.) against pathogen attack (1993), Plant Physiol., 102, 1147-1156.
[Lee 1996] Lee, D.; Douglas, C.J. Two divergent members of a tobacco 4-coumarate:coenzyme A ligase (4CL) gene family. cDNA structure, gene inheritance and expression, and properties of recombinant proteins (1996), Plant Physiol., 112, 193-205.
[Yazaki 1995] Yazaki, K.; Tabata, M. Isolation and characterization of two cDNAs encoding 4-coumarate:CoA ligase in Lithospermum cell culture (1995), Plant Cell Physiol., 36, 1319-1329.
[Liu 1995] Liu, Q.; Bonness, M.S.; Liu, M.; Seradge, E.; Dixon, R.A.; Mabry, T.J. Enzymes of B-ring-deoxy flavonoid biosynthesis in elicited cell cultures of "old man" cactus (Cephalocereus senilis) (1995), Arch. Biochem. Biophys., 321, 397-404.
[Lee 1995] Lee, D.; Ellard, M.; Wanner, L.A.; Davis, K.R.; Douglas, C.J. The Arabidopsis thaliana 4-coumarate: CoA ligase (4CL) gene: stress and developmentally regulated expression and nucleotide sequence of its cDNA (1995), Plant Mol. Biol., 28, 871-884.
[Voo 1995] Voo, K.S.; Whetten, R.W.; O'Malley, D.M.; Sederoff, R.R. 4-Coumarate:coenzyme A ligase from loblolly pine xylem. Isolation characterization, and complementary DNA cloning (1995), Plant Physiol., 108, 85-97.
[Lindl 1973] Lindl, T.; Kreuzaler, F.; Hahlbrock, K. Synthesis of p-coumaryl coenzyme A with a partially purified p-coumarate:CoA ligase from cell suspension cultures of soybean (Glycine max) (1973), Biochim. Biophys. Acta, 302, 457-464.
[Gross 1974] Gross, G.G.; Zenk, M.H. Isolation and properties of hydroxycinnamate:CoA ligase from lignifying tissues of Forsythia (1974), Eur. J. Biochem., 42, 453-459.
[Knobloch 1975] Knobloch, K.H.; Hahlbrock, K. Isoenzymes of p-coumarate:CoA ligase from cell suspension cultures of Glycine max (1975), Eur. J. Biochem., 52, 311-320.
[Rohdes 1975] Rohdes, M.J.C.; Wooltorton, L.S.C. The p-coumaryl CoA ligase of potato tubers (1975), Phytochemistry, 14, 2161-2164.
[Vance 1975] Vance, C.P.; Nambudiri, A.M.D.; Wat, C.K.; Towers, G.H.N. Isolation and properties of hydroxycinnamate:CoA ligase from Polyporus hispidus (1975), Phytochemistry, 14, 967-969.
[Knobloch 1977] Knobloch, K.H.; Hahlbrock, K. 4-Coumarate:CoA ligase from cell suspension cultures of Petroselinum hortense Hoffm. (1977), Arch. Biochem. Biophys., 184, 237-248.
[Wallis 1977] Wallis, P.J.; Rhodes, M.J.C. Multiple forms of hydroxycinnamate:CoA ligase in etiolated pea seedlings (1977), Phytochemistry, 16, 1891-1894.
[Knogge 1981] Knogge, W.; Beulen, C.; Weissenböck, G. Distribution of phenylalanine ammonia-lyase and 4-coumarate:CoA ligase in oat primary leaf tissues (1981), Z. Naturforsch. C, 36, 389-395.
[Lhderitz 1982] Lhderitz, T.; Schatz, G.; Grisebach, H. Enzymic synthesis of lignin precursors. Purification and properties of 4-coumarate:CoA ligase from cambial sap of spruce (Picia abies L.) (1982), Eur. J. Biochem., 123, 583-586.
[Grand 1983] Grand, C.; Boudet, A.; Boudet, A.M. Isoenzymes of hydroxycinnamate:CoA ligase from poplar stems. Properties and tissue distribution (1983), Planta, 158, 225-229.
[Kutsuki 1982] Kutsuki, H.; Shimada, M.; Higuchi, T. Distribution and roles of p-hydroxycinnamate:CoA ligase in lignin biosynthesis (1982), Phytochemistry, 21, 267-271.
[Phan 1983] Phan, C.T.; Letouze, R. A comparative study of chlorophyll, phenolic and protein contents, and of hydroxycinnamate:CoA ligase activity of normal and "vitreous " plants (Prunus avium L.) obtained in vitro (1983), Plant Sci. Lett., 31, 323-327.
[Maule 1983] Maule, A.J.; Ride, J.P. Cinnamate 4-hydroxylase and hydroxacinnamate:CoA ligase in wheat leaves infected with Botrytis cinerea (1983), Phytochemistry, 22, 1113-1116.
[Feutry 1984a] Feutry, A.; Letouze, R. Light-dark modulation of hydroxycinnamate:CoA ligase activity from stems of Salix babylonica cultivated in vitro (1984), Planta, 162, 311-315.
[Feutry 1984b] Feutry, A.; Letouze, R. Properties of hydroxycinnamate:CoA ligase from stems of Salix babylonica cultured in vitro (1984), Phytochemistry, 23, 1557-1559.
[Douglas 1987] Douglas, C.; Hoffmann, H.; Schulz, W.; Hahlbrock, K. Structure and elicitor or u.v.light -stimulated expression of two 4-coumarate:CoA ligase genes in parsley (1987), EMBO J., 6, 1189-1195.
[Gross 1973] Gross, G.G.; Stöckigt, J.; Mansell, R.L.; Zenk, M.H. Three novel enzymes involved in the reduction of ferulic acid to coniferyl alcohol in higher plants: ferulate:CoA Ligase, feruloyl-CoA reductase and coniferyl alcohol oxidoreductase (1973), FEBS Lett., 31, 283-286.
[Lindermayr 2002] Lindermayr, C.; Mollers, B.; Fliegmann, J.; Uhlmann, A.; Lottspeich, F.; Meimberg, H.; Ebel, J. Divergent members of a soybean (Glycine max L.) 4-coumarate:coenzyme A ligase gene family (2002), Eur. J. Biochem., 269, 1304-1315.
[Stuible 2000] Stuible, H.; Buttner, D.; Ehlting, J.; Hahlbrock, K.; Kombrink, E. Mutational analysis of 4-coumarate:CoA ligase identifies functionally important amino acids and verifies its close relationship to other adenylate-forming enzymes (2000), FEBS Lett., 467, 117-122.
[Stuible 2001] Stuible, H.P.; Kombrink, E. Identification of the substrate specificity-conferring amino acid residues of 4-coumarate:coenzyme A ligase allows the rational design of mutant enzymes with new catalytic properties (2001), J. Biol. Chem., 276, 26893-26897.
[Lindermayr 2003] Lindermayr, C.; Fliegmann, J.; Ebel, J. Deletion of a single amino acid residue from different 4-coumarate:CoA ligases from soybean results in the generation of new substrate specificities (2003), J. Biol. Chem., 278, 2781-2786.
[Heath 2002] Heath, R.; McInnes, R.; Lidgett, A.; Huxley, H.; Lynch, D.; Jones, E.; Mahoney, N.; Spangenberg, G. Isolation and characterisation of three 4-coumarate: CoA-ligase homologue cDNAs from perennial ryegrass (Lolium perenne) (2002), J. Plant Physiol., 159, 773-779.
[Ehlting 1999] Ehlting, J.; Buttner, D.; Wang, Q.; Douglas, C.J.; Somssich, I.E.; Kombrink, E. Three 4-coumarate:coenzyme A ligases in Arabidopsis thaliana represent two evolutionarily divergent classes in angiosperms (1999), Plant J., 19, 9-20.
[Ehlting 2001] Ehlting, J.; Shin, J.J.; Douglas, C.J. Identification of 4-coumarate:coenzyme A ligase (4CL) substrate recognition domains (2001), Plant J., 27, 455-465.
[Allina 1998] Allina, S.M.; Pri-Hadash, A.; Theilmann, D.A.; Ellis, B.E.; Douglas, C.J. 4-Coumarate:coenzyme A ligase in hybrid poplar. Properties of native enzymes, cDNA cloning, and analysis of recombinant enzymes (1998), Plant Physiol., 116, 743-754.
[Harding 2002] Harding, S.A.; Leshkevich, J.; Chiang, V.L.; Tsai, C.J. Differential substrate inhibition couples kinetically distinct 4-coumarate: coenzyme A ligases with spatially distinct metabolic roles in quaking aspen (2002), Plant Physiol., 128, 428-438.
[Pietrowska-Borek 2003] Pietrowska-Borek, M.; Stuible, H.P.; Kombrink, E.; Guranowski, A. 4-Coumarate:coenzyme A ligase has the catalytic capacity to synthesize and reuse various (di)adenosine polyphosphates (2003), Plant Physiol., 131, 1401-1410.
[Schneider 2003] Schneider, K.; Hovel, K.; Witzel, K.; Hamberger, B.; Schomburg, D.; Kombrink, E.; Stuible, H.P. The substrate specificity-determining amino acid code of 4-coumarate:CoA ligase (2003), Proc. Natl. Acad. Sci. USA, 100, 8601-8606.
[Jiang 2005] Jiang, H.; Wood, K.V.; Morgan, J.A. Metabolic engineering of the phenylpropanoid pathway in Saccharomyces cerevisiae (2005), Appl. Environ. Microbiol., 71, 2962-2969.
[Lu 2004] Lu, H.; Zhao, Y.L.; Jiang, X.N. Stable and specific expression of 4-coumarate:coenzyme A ligase gene (4CL1) driven by the xylem-specific Pto4CL1 promoter in the transgenic tobacco (2004), Biotechnol. Lett., 26, 1147-1152.
[Hamada 2004] Hamada, K.; Nishida, T.; Yamauchi, K.; Fukushima, K.; Kondo, R.; Tsutsumi, Y. 4-Coumarate:coenzyme A ligase in black locust (Robinia pseudoacacia) catalyses the conversion of sinapate to sinapoyl-CoA (2004), J. Plant Res., 117, 303-310.
[Martinez-Cuesta 2005] Martinez-Cuesta, M.C.; Gasson, M.J.; Narbad, A. Heterologous expression of the plant coumarate: CoA ligase in Lactococcus lactis (2005), Lett. Appl. Microbiol., 40, 44-49.
[Beekwilder 2006] Beekwilder, J.; Wolswinkel, R.; Jonker, H.; Hall, R.; de Vos, C.H.; Bovy, A. Production of resveratrol in recombinant microorganisms (2006), Appl. Environ. Microbiol., 72, 5670-5672.
[Soltani 2006a] Soltani, B.M.; Ehlting, J.; Douglas, C.J. Genetic analysis and epigenetic silencing of At4CL1 and At4CL2 expression in transgenic Arabidopsis (2006), Biotechnol. J., 1, 1124-1136.
[Lee 2007] Lee, Y.; Jeon, Y.; Lee, J.S.; Kim, B.; Lee, C.H.; Ahn, J. Enzymatic synthesis of phenolic CoAs using 4-coumarate:coenzyme A ligase (4CL) from rice (2007), Bull. Korean Chem. Soc., 28, 365-366.
[Chen 2006] Chen, J.Y.; Wen, P.F.; Kong, W.F.; Pan, Q.H.; Wan, S.B.; Huang, W.D. Changes and subcellular localizations of the enzymes involved in phenylpropanoid metabolism during grape berry development (2006), J. Plant Physiol., 163, 115-127.
[Chemler 2007] Chemler, J.A.; Yan, Y.; Leonard, E.; Koffas, M.A. Combinatorial mutasynthesis of flavonoid analogues from acrylic acids in microorganisms (2007), Org. Lett., 9, 1855-1858.
[Yun 2006] Yun, M.S.; Chen, W.; Deng, F.; Kiyokawa, T.; Mametsuka, K.; Yogo, Y. An in vitro screening assay to discover novel inhibitors of 4-coumarate:CoA ligase (2006), Pest Manag. Sci., 62, 1065-1071.
[Yun 2007] Yun, M.S.; Chen, W.; Deng, F.; Yogo, Y. Propanil and swep inhibit 4-coumarate:CoA ligase activity in vitro (2007), Pest Manag. Sci., 63, 815-820.
[Sanchez 2006] Sanchez, J.P.; Ullman, C.; Moore, M.; Choo, Y.; Chua, N. Regulation of Arabidopsis thaliana 4-coumarate:coenzyme-A ligase-1 expression by artificial zinc finger chimeras (2006), Plant Biotechnol. J., 4, 103-114.
[Soltani 2006b] Soltani, B.M.; Ehlting, J.; Hamberger, B.; Douglas, C.J. Multiple cis-regulatory elements regulate distinct and complex patterns of developmental and wound-induced expression of Arabidopsis thaliana 4CL gene family members (2006), Planta, 224, 1239-1240.
[Chakraborty 2008] Chakraborty, M.; Karun, A.; Mitra, A. Accumulation of phenylpropanoid derivatives in chitosan-induced cell suspension culture of Cocos nucifera (2008), J. Plant Physiol., 166, 63-71.
[Khatab 2008] Khatab, I.A.; Ishiyama, H.; Inomata, N.; Wang, X.; Szmidt, A.E. Phylogeography of Eurasian Larix species inferred from nucleotide variation in two nuclear genes (2008), Genes Genet. Syst., 83, 55-66.
[Kienow 2008] Kienow, L.; Schneider, K.; Bartsch, M.; Stuible, H.P.; Weng, H.; Miersch, O.; Wasternack, C.; Kombrink, E. Jasmonates meet fatty acids: functional analysis of a new acyl-coenzyme A synthetase family from Arabidopsis thaliana (2008), J. Exp. Bot., 59, 403-419.
[Katsuyama 2008] Katsuyama, Y.; Matsuzawa, M.; Funa, N.; Horinouchi, S. Production of curcuminoids by Escherichia coli carrying an artificial biosynthesis pathway (2008), Microbiology, 154, 2620-2628.
[Silber 2008] Silber, M.V.; Meimberg, H.; Ebel, J. Identification of a 4-coumarate:CoA ligase gene family in the moss, Physcomitrella patens (2008), Phytochemistry, 69, 2449-2456.
[Zhang 2008] Zhang, J.; Turley, R.B.; Stewart, J.M. Comparative analysis of gene expression between CMS-D8 restored plants and normal non-restoring fertile plants in cotton by differential display (2008), Plant Cell Rep., 27, 553-561.
[Endler 2008] Endler, A.; Martens, S.; Wellmann, F.; Matern, U. Unusually divergent 4-coumarate:CoA-ligases from Ruta graveolens L (2008), Plant Mol. Biol., 67, 335-346.
[Wagner 2009] Wagner, A.; Donaldson, L.; Kim, H.; Phillips, L.; Flint, H.; Steward, D.; Torr, K.; Koch, G.; Schmitt, U.; Ralph, J. Lignin manipulations in the coniferous gymnosperm Pinus radiata (2009), Plant Physiol., 149, 370-383.
[Shan 2008] Shan, L.L.; Li, X.; Wang, P.; Cai, C.; Zhang, B.; Sun, C.D.; Zhang, W.S.; Xu, C.J.; Ferguson, I.; Chen, K.S. Characterization of cDNAs associated with lignification and their expression profiles in loquat fruit with different lignin accumulation (2008), Planta, 227, 1243-1254.
[Kang 2009] Kang, K.; Park, M.; Park, S.; Kim, Y.S.; Lee, S.; Lee, S.G.; Back, K. Production of plant-specific tyramine derivatives by dual expression of tyramine N-hydroxycinnamoyltransferase and 4-coumarate:coenzyme A ligase in Escherichia coli (2009), Biotechnol. Lett., 31, 1469-1475.
[Rani 2009] Rani, A.; Singh, K.; Sood, P.; Kumar, S.; Ahuja, P. p-Coumarate: CoA ligase as a key gene in the yield of catechins in tea [Camellia sinensis (L.) O. Kuntze] (2009), Funct. Integr. Genomics, 9, 271-275.
[Cao 2010] Cao, S.; Hu, Z.; Zheng, Y.; Lu, B. Effect of BTH on anthocyanin content and activities of related enzymes in Strawberry after harvest (2010), J. Agric. Food Chem., 58, 5801-5805.
[Sun 2013] Sun, H.; Li, Y.; Feng, S.; Zou, W.; Guo, K.; Fan, C.; Si, S.; Peng, L. Analysis of five rice 4-coumarate:coenzyme A ligase enzyme activity and stress response for potential roles in lignin and flavonoid biosynthesis in rice (2013), Biochem. Biophys. Res. Commun., 430, 1151-1156.
[Li 2014] Li, Z.; Li, C.; Li, J.; Zhang, Y. Molecular cloning and functional characterization of two divergent 4-coumarate: coenzyme a ligases from Kudzu (Pueraria lobata) (2014), Biol. Pharm. Bull., 37, 113-122.
[Yuan 2014] Yuan, Y.; Yu, S.; Yu, J.; Zhan, Z.; Li, M.; Liu, G.; Wang, X.; Huang, L. Predicting the function of 4-coumarate:CoA Ligase (LJ4CL1) in Lonicera japonica (2014), Int. J. Mol. Sci., 15, 2386-2399.
[Gaid 2011] Gaid, M.M.; Scharnhop, H.; Ramadan, H.; Beuerle, T.; Beerhues, L. 4-Coumarate:CoA ligase family members from elicitor-treated Sorbus aucuparia cell cultures (2011), J. Plant Physiol., 168, 944-951.
[Rastogi 2013] Rastogi, S.; Kumar, R.; Chanotiya, C.S.; Shanker, K.; Gupta, M.M.; Nagegowda, D.A.; Shasany, A.K. 4-coumarate: CoA ligase partitions metabolites for eugenol biosynthesis (2013), Plant Cell Physiol., 54, 1238-1252.
[Alberstein 2012] Alberstein, M.; Eisenstein, M.; Abeliovich, H. Removing allosteric feedback inhibition of tomato 4-coumarate:CoA ligase by directed evolution (2012), Plant J., 69, 57-69.
[Chowdhury 2013] Chowdhury, M.; Choi, B.; Cho, B.; Kim, J.; Park, S.; Natarajan, S.; Lim, H.; Bae, H. Regulation of 4CL, encoding 4-coumarate: coenzyme a ligase, expression in kenaf under diverse stress conditions (2013), Plant OMICS, 6, 254-262.
[Gui 2011] Gui, J.; Shen, J.; Li, L. Functional characterization of evolutionarily divergent 4-coumarate:coenzyme a ligases in rice (2011), Plant Physiol., 157, 574-586.
[Hess 2011] Hess, V.; Vitt, S.; Müller, V. A caffeyl-coenzyme A synthetase initiates caffeate activation prior to caffeate reduction in the acetogenic bacterium Acetobacterium woodii (2011), J. Bacteriol., 193, 971-978.
[Wen 2015] Wen, S.; Wang, Y.; Luo, J.; Xia, Q.; Fan, Q.; Li, S.; Wang, Z. Cloning and tissue expression of 4-coumarate coenzyme A ligase gene in Angelica sinensis (2015), China J. Chin. Mater. Med., 40, 4824-4829 .
[Liu 2017] Liu, T.; Yao, R.; Zhao, Y.; Xu, S.; Huang, C.; Luo, J.; Kong, L. Cloning, functional characterization and site-directed mutagenesis of 4-coumarate coenzyme A ligase (4CL) involved in coumarin biosynthesis in Peucedanum praeruptorum Dunn (2017), Front. Plant Sci., 8, 4-4 .
[Kovalitskaya 2016] Kovalitskaya, Y.; Dayanova, L.; Azarova, A.; Shestibratov, K. RNA interference-mediated down-regulation of 4-coumarate coenzyme A ligase in Populus tremula alters lignification and plant growth (2016), Int. J. Environ. Sci. Educ., 11, 12259-12271 .
[Guo 2017] Guo, H.; Yang, Y.; Xue, F.; Zhang, H.; Huang, T.; Liu, W.; Liu, H.; Zhang, F.; Yang, M.; Liu, C.; Lu, H.; Zhang, Y.; Ma, L. Effect of flexible linker length on the activity of fusion protein 4-coumaroyl-CoA ligase-stilbene synthase (2017), Mol. Biosyst., 13, 598-606 .
[Kim 2014] Kim, Y.S.; Kim, Y.B.; Kim, Y.; Lee, M.Y.; Park, S.U. Overexpression of cinnamate 4-hydroxylase and 4-coumaroyl CoA ligase prompted flavone accumulation in Scutellaria baicalensis hairy roots (2014), Nat. Prod. Commun., 9, 803-807 .
[Gao 2015] Gao, S.; Yu, H.N.; Xu, R.X.; Cheng, A.X.; Lou, H.X. Cloning and functional characterization of a 4-coumarate CoA ligase from liverwort Plagiochasma appendiculatum (2015), Phytochemistry, 111, 48-58 .
[Chen 2014] Chen, H.Y.; Babst, B.A.; Nyamdari, B.; Hu, H.; Sykes, R.; Davis, M.F.; Harding, S.A.; Tsai, C.J. Ectopic expression of a loblolly pine class II 4-coumarate CoA ligase alters soluble phenylpropanoid metabolism but not lignin biosynthesis in Populus (2014), Plant Cell Physiol., 55, 1669-1678 .
[Rao 2015] Rao, G.; Pan, X.; Xu, F.; Zhang, Y.; Cao, S.; Jiang, X.; Lu, H. Divergent and overlapping function of five 4-coumarate/coenzyme A ligases from Populus tomentosa (2015), Plant Mol. Biol. Rep., 33, 841-854 .
[Li 2015a] Li, Y.; Kim, J.I.; Pysh, L.; Chapple, C. Four isoforms of Arabidopsis 4-coumarate CoA ligase have overlapping yet distinct roles in phenylpropanoid metabolism (2015), Plant Physiol., 169, 2409-2421 .
[Li 2015b] Li, Z.; Nair, S.K. Structural basis for specificity and flexibility in a plant 4-coumarate CoA ligase (2015), Structure, 23, 2032-2042 .
[Wang 2019] Wang, C.; Zheng, P.; Chen, P. Construction of synthetic pathways for raspberry ketone production in engineered Escherichia coli (2019), Appl. Microbiol. Biotechnol., 103, 3715-3725 .
[Lee 2016] Lee, D.; Lloyd, N.; Pretorius, I.; Borneman, A. Heterologous production of raspberry ketone in the wine yeast Saccharomyces cerevisiae via pathway engineering and synthetic enzyme fusion (2016), Microb. Cell Fact., 15, 49 .
[Mori 2021] Mori, T.; Wanibuchi, K.; Morita, H.; Abe, I. amide bond formation using 4-coumarate CoA ligase from Arabidopsis thaliana (2021), Chem. Pharm. Bull., 69, 717-720.
[Zang 2019] Zang, Y.; Zha, J.; Wu, X.; Zheng, Z.; Ouyang, J.; Koffas, M.A.G. In vitro naringenin biosynthesis from p-coumaric acid using recombinant enzymes (2019), J. Agric. Food Chem., 67, 13430-13436.
[Lavhale 2018] Lavhale, S.G.; Kalunke, R.M.; Giri, A.P. Structural, functional and evolutionary diversity of 4-coumarate-CoA ligase in plants (2018), Planta, 248, 1063-1078.